Reaction: FADH2 (MNXM1105762) + deoxyhemoglobin (MNXM4007) + 3 O2 (MNXM735438) = FAD (MNXM1364149) + Fe(3+) (MNXM1370984) + biliverdin IXalpha (MNXM416) + carbon monoxide(1+) (MNXM726638) + globin (MNXM90829) + 3 H2O (WATER)
Not balanced or not checked.
Compounds:
- FADH2 (MNXM1105762; chebi:58307), C27H33N9O15P2, charge -2, SMILES CC1=CC2=C(C=C1C)N(C[C@H](O)[C@H](O)[C@H](O)COP(=O)([O-])OP(=O)([O-])OC[C@H]1O[C@@H](N3C=NC4=C3N=CN=C4N)[C@H](O)[C@@H]1O)C1=C(N2)C(=O)NC(=O)N1
- deoxyhemoglobin (MNXM4007; chebi:5656)
- O2 (MNXM735438; chebi:15379), O2, charge 0, SMILES O=O
- FAD (MNXM1364149; chebi:57692), C27H33N9O15P2, charge 0, SMILES CC1=CC2=C(C=C1C)N(C[C@H](O)[C@H](O)[C@H](O)COP(=O)(O)OP(=O)(O)OC[C@H]1O[C@@H](N3C=NC4=C3N=CN=C4N)[C@H](O)[C@@H]1O)C1=NC(=O)NC(=O)C1=N2
- Fe(3+) (MNXM1370984; chebi:29034), Fe, charge 3, SMILES [Fe+3]
- biliverdin IXalpha (MNXM416; chebi:57991), C33H32N4O6, charge -2, SMILES C=CC1=C(C)/C(=C/C2=N/C(=C\C3=C(CCC(=O)[O-])C(C)=C(/C=C4\NC(=O)C(C)=C4C=C)N3)C(CCC(=O)[O-])=C2C)NC1=O
- carbon monoxide(1+) (MNXM726638; chebi:58072), CHO, charge 1, SMILES [H]C#[O+]
- globin (MNXM90829; chebi:5386)
- H2O (WATER; mnx:WATER), H2O, charge 0, SMILES [H]O[H]

The same reaction in each source database:
- ModelSEED: 3 O2 + FADH2 + Hemoglobin = 3 H2O + FAD + CO + Biliverdin + Fe+3 + Globin

Names: Hemoglobin:oxygen oxidoreductase (alpha-methylene-oxydizing, hydroxylating); Hemoglobin:oxygen oxidoreductase (alpha-methylene-oxydizing,; R03683; hydroxylating)
EC numbers: 1.14.99.3 (Transferred entry: 1.14.14.18)
Source identifiers: ModelSEED rxn06455
MetaNetX MNXR135253
